Regulator: RAD51AP1
Type: protein
Organism: Homo sapiens
Identifier: Q96B01
Protein name: RAD51-associated protein 1

Targets:
- RAD51AP1 up-regulates DNA_repair (phenotype) (indirect). PMID 17996711
- RAD51AP1 up-regulates the activity of RAD51 by binding. PMID 17996711